# Daxx-Axin complex

Organism: Mus musculus
Source: CORUM
Cell line: 293T cells
Purification: anti tag coimmunoprecipitation
Reference: PMID 17210684

The Daxx-Axin complex formation is enhanced by UV-irradiation.

Subunits (2):
- Axin1 (axin 1): Axin-1
- Daxx (Fas death domain-associated protein): Death domain-associated protein 6

Functions: protein binding; kinase activator activity; regulation of sequence-specific DNA binding transcription factor activity; apoptotic process
